Reaction: 5-Methylthio-D-ribose 1-phosphate + 2-Methyladenine <-> Phosphate + 5'-Deoxy-5'-(methylthio)-2-methyladenosine (SABIO-RK)

Homo sapiens: S-methyl-5'-thioadenosine phosphorylase (EC 2.4.2.28), MTAP (Q13126). Source: Purification and characterization of 5'-deoxy-5'-methylthioadenosine (MTA) phosphorylase from human liver (PMID 1903946).
  5-Methylthio-D-ribose 1-phosphate + 2-Methyladenine => 5'-Deoxy-5'-(methylthio)-2-methyladenosine + Phosphate; tissue liver; pH 7, 37 °C; Km(2-Methyladenine) 3.2e-05 ± 8e-06 M, concentration(5-Methylthio-D-ribose 1-phosphate) 0.0004 M, concentration(unknown compound) 4.444e-08 to 1.778e-07 M s^-1